MNXR113005: 3-hydroxybenzoate:CoA ligase (AMP-forming)

Reaction: 3-hydroxybenzoate + ATP + CoA = diphosphate + 3-hydroxybenzoyl-CoA + AMP
Mass and charge balanced.
EC numbers: 6.2.1.37 (3-hydroxybenzoate--CoA ligase)

The same reaction in each source database:
- KEGG R09589 (3-hydroxybenzoate:CoA ligase (AMP-forming)): ATP + 3-Hydroxybenzoate + CoA <=> AMP + Diphosphate + 3-Hydroxybenzoyl-CoA
- MetaCyc RXN-7488: 3-hydroxybenzoate + coenzyme A + ATP => 3-hydroxybenzoyl-CoA + diphosphate + AMP
- Rhea 25070: 3-hydroxybenzoate + ATP + CoA = 3-hydroxybenzoyl-CoA + AMP + diphosphate
- SABIO-RK 13784: ATP + Coenzyme A + 3-Hydroxybenzoate = Diphosphate + AMP + 3-Hydroxybenzoyl-CoA
- ModelSEED rxn16432 (3-hydroxybenzoate:CoA ligase (AMP-forming); 3-hydroxybenzoate-CoA ligase; 3-hydroxybenzoate-coenzyme A ligase (AMP-forming); 3-hydroxybenzoyl coenzyme A synthetase; 3-hydroxybenzoyl-CoA ligase; 3-hydroxybenzoyl-CoA synthetase; R09589): ATP + CoA + 3-Hydroxybenzoate = PPi + AMP + H+ + 3-Hydroxybenzoyl-CoA
